MNXR164567: eupatolide synthase

Reaction: 8beta-hydroxygermacra-1(10),4,11(13)-trien-12-oate (MNXM147885) + a reduced flavin (MNXM728238) + O2 (MNXM735438) = eupatolide (MNXM52962) + an oxidized flavin (MNXM729100) + 2 H2O (WATER)
Not balanced or not checked.
Compounds:
- 8beta-hydroxygermacra-1(10),4,11(13)-trien-12-oate (MNXM147885; chebi:142464), C15H21O3, charge -1, SMILES C=C(C(=O)[O-])[C@H]1C/C=C(\C)CC/C=C(\C)C[C@H]1O
- a reduced flavin (MNXM728238; chebi:62787), C12H11N4O2*, charge 0, SMILES [*]N1C2=CC(C)=C(C)C=C2NC2=C1NC(=O)NC2=O
- O2 (MNXM735438; chebi:15379), O2, charge 0, SMILES O=O
- eupatolide (MNXM52962; chebi:4935), C15H20O3, charge 0, SMILES C=C1C(=O)O[C@@H]2/C=C(\C)CC/C=C(\C)C[C@@H](O)[C@@H]12
- an oxidized flavin (MNXM729100; chebi:60531), C12H8N4O2*, charge -1, SMILES [*]N1C2=CC(C)=C(C)C=C2N=C2C(=O)[N-]C(=O)N=C21
- H2O (WATER; mnx:WATER), H2O, charge 0, SMILES [H]O[H]
EC numbers: 1.14.14.169 (eupatolide synthase)

The same reaction in each source database:
- MetaCyc RXN-20054: 8beta-hydroxy-germacra-1(10),4,11(13)-trien-12-oate + a reduced [NADPH-hemoprotein reductase] + dioxygen + H+ => eupatolide + an oxidized [NADPH-hemoprotein reductase] + 2 H2O
